histidine racemase
EC 5.1.1.24
Class: Isomerases > Racemases and epimerases > Acting on amino acids and derivatives
Systematic name: histidine racemase
Also called: cntK (gene name)

## Reaction
- L-histidine = D-histidine

## Reactions in KEGG
- L-Histidine <=> D-Histidine (R12313)

## Substrates
- L-histidine

## Products
- D-histidine

## Pathways
- D-Amino acid metabolism (map00470)
- Metabolic pathways (map01100)

## Comment
- The enzyme, characterized from the bacterium Staphylococcus aureus, participates in the biosynthesis of the metallophore staphylopine, which is involved in the acquisition of nickel, copper, and cobalt.

## Orthologs
- histidine racemase (cntK, K01780)

## History
- EC 5.1.1.24 created 2019

## References
- Ghssein G et al. Biosynthesis of a broad-spectrum nicotianamine-like metallophore in Staphylococcus aureus. Science 352:1105-9 (2016) PMID:27230378
